Organism: Wigglesworthia glossinidia brevipalpis

Member: Bifunctional polymyxin resistance protein ArnA, gene arnA (WIGBR1600), UniProt Q8D341, EC 2.1.2.13, 1.1.1.305
  UDP-alpha-D-glucuronate + NAD(+) = UDP-beta-L-threo-pentopyranos-4-ulose + CO2 + NADH [RHEA:24702]
  UDP-4-amino-4-deoxy-beta-L-arabinose + (6R)-10-formyltetrahydrofolate = UDP-4-deoxy-4-formamido-beta-L-arabinose + (6S)-5,6,7,8-tetrahydrofolate + H(+) [RHEA:24706]
  Function: Bifunctional enzyme that catalyzes the oxidative decarboxylation of UDP-glucuronic acid (UDP-GlcUA) to UDP-4-keto-arabinose (UDP-Ara4O) and the addition of a formyl group to UDP-4-amino-4-deoxy-L-arabinose (UDP-L-Ara4N) to form UDP-L-4-formamido-arabinose (UDP-L-Ara4FN). The modified arabinose is attached to lipid A and is required for resistance to polymyxin and cationic antimicrobial peptides.
  Evidence for the pathway: by sequence model
Member: Undecaprenyl-phosphate 4-deoxy-4-formamido-L-arabinose transferase, gene arnC (WIGBR1590), UniProt Q8D342, EC 2.4.2.53
  UDP-4-deoxy-4-formamido-beta-L-arabinose + di-trans,octa-cis-undecaprenyl phosphate = 4-deoxy-4-formamido-alpha-L-arabinopyranosyl di-trans,octa-cis-undecaprenyl phosphate + UDP [RHEA:27722]
  Location: Cell membrane; Multi-pass membrane protein
  Evidence for the pathway: by sequence model
Member: Probable 4-deoxy-4-formamido-L-arabinose-phosphoundecaprenol deformylase ArnD, gene arnD (WIGBR1610), UniProt Q8D340, EC 3.5.1.n3
  4-deoxy-4-formamido-alpha-L-arabinopyranosyl di-trans,octa-cis-undecaprenyl phosphate + H2O = 4-amino-4-deoxy-alpha-L-arabinopyranosyl di-trans,octa-cis-undecaprenyl phosphate + formate [RHEA:27734]
  Function: Catalyzes the deformylation of 4-deoxy-4-formamido-L-arabinose-phosphoundecaprenol to 4-amino-4-deoxy-L-arabinose-phosphoundecaprenol. The modified arabinose is attached to lipid A and is required for resistance to polymyxin and cationic antimicrobial peptides.
  Evidence for the pathway: by sequence model

Pathway: lipopolysaccharide biosynthesis (bacterial outer membrane biogenesis) in Wigglesworthia glossinidia brevipalpis.
